AMP biosynthesis via salvage pathway in Lactobacillus helveticus (strain DPC 4571)

Class: Purine metabolism

Sub-pathway: AMP from ADP
Step 1 of 1: Adenylate kinase, gene adk (lhv_0333), UniProt A8YXM6, EC 2.7.4.3
  AMP + ATP = 2 ADP [RHEA:12973]
  Location: Cytoplasm
  Function: Catalyzes the reversible transfer of the terminal phosphate group between ATP and AMP. Plays an important role in cellular energy homeostasis and in adenine nucleotide metabolism.
  Evidence for the pathway: by sequence model

Sub-pathway: AMP from adenine
Step 1 of 1: Adenine phosphoribosyltransferase, gene apt (lhv_1328), UniProt A8YVP7, EC 2.4.2.7
  AMP + diphosphate = 5-phospho-alpha-D-ribose 1-diphosphate + adenine [RHEA:16609]
  Location: Cytoplasm
  Function: Catalyzes a salvage reaction resulting in the formation of AMP, that is energically less costly than de novo synthesis.
  Evidence for the pathway: by sequence model
